Data on one enzyme class from the literature (BRENDA)
Reaction: Maleamate + H2O = Maleate + NH3
Reaction and mechanism in Bordetella bronchiseptica: maleamate + H2O = maleate + NH3 (hydrolysis of maleamate is proposed to proceed by a nucleophilic addition?elimination sequence involving the thiolate side chain of Cys150) [Kincaid 2012]
Natural substrates and products in Bordetella bronchiseptica: maleamate + H2O -> maleate + NH3 [Ion 2019]
Substrates and products in Bordetella bronchiseptica: maleamate + H2O -> maleate + NH3 [Kincaid 2012]; maleamate + H2O -> maleate + NH3 (multiscale computational enzymology is used to investigate the catalytic mechanism, substrate binding, oxyanion hole, and roles of key active site residues of the enzyme. Molecular dynamics (MD) simulations, quantum mechanics/molecular mechanics (QM/MM) and QTAIM methods are applied. The mechanism of the NicF-catalyzed reaction proceeds by a nucleophilic addition-elimination sequence involving the formation of a thioester enzyme intermediate (IC2 in stage 1) followed by hydrolysis of the thioester bond to form the products (stage 2). Consequently, the formation of IC2 in stage 1 is the rate-limiting step with a barrier of 88.8 kJ/mol relative to the reactant complex, RC. Along with -NH- donor groups of the oxyanion hole (i.e., HN-Thr146, HN-Cys150), the active site beta-hydroxyl of threonine (HO-betaThr146) is concluded to play a role in stabilizing the carbonyl oxygen of maleamate during the mechanism) [Ion 2019]
Metals and ions in Bordetella bronchiseptica: NicF structure and activity do not depend on Zn2+ [Kincaid 2012]; metal-dependent enzyme [Ion 2019]
KM in Bordetella bronchiseptica: 0.128 mM for Maleamate (pH 7.5, 25°C) [Kincaid 2012]
kcat in Bordetella bronchiseptica: 11.7 s-1 for Maleamate (pH 7.5, 25°C) [Kincaid 2012]
Function in Bordetella bronchiseptica: metabolism (key enzyme in vitamin B3 metabolism) [Ion 2019]
Subunits in Bordetella bronchiseptica: tetramer (4 * 44100, calculated) [Kincaid 2012]
Molecular weight in Bordetella bronchiseptica: 44100 Da (4 * 44100, calculated) [Kincaid 2012]; 86000 Da (gel fitlration) [Kincaid 2012]
Crystal structure in Bordetella bronchiseptica: to 2.4 A resolution. Enzyme belongs to the cysteine hydrolase superfamily. The structure shows a conserved catalytic triad, residues Asp29, Lys117, and Cys150, observed in the proximity of a conserved non-proline cis-peptide bond within a small cavity that is likely the active site [Kincaid 2012]
Cloning in Bordetella bronchiseptica: expression in Escherichia coli [Kincaid 2012]
Natural substrates and products in Pseudomonas putida: maleamate + H2O -> maleate + NH3 (aerobic catabolism of nicotinic acid) [Jimenez 2008]
Substrates and products in Pseudomonas putida: maleamate + H2O -> maleate + NH3 [Jimenez 2008]
Specific activity in Pseudomonas putida: 0.0193 µmol/min/mg [Jimenez 2008]
Cloning in Pseudomonas putida: overexpression in Escherichia coli BL21 (plasmid pETNicF) [Jimenez 2008]
Function in Alcaligenes faecalis: metabolism (not essential for 5-hydroxypicolinic acid degradation in Alcaligenes faecalis JQ135) [Qiu 2018]
Natural substrates and products in Bordetella bronchiseptica ATCC BAA-588: maleamate + H2O -> maleate + NH3 [Ion 2019]
Substrates and products in Bordetella bronchiseptica ATCC BAA-588: maleamate + H2O -> maleate + NH3 (multiscale computational enzymology is used to investigate the catalytic mechanism, substrate binding, oxyanion hole, and roles of key active site residues of the enzyme. Molecular dynamics (MD) simulations, quantum mechanics/molecular mechanics (QM/MM) and QTAIM methods are applied. The mechanism of the NicF-catalyzed reaction proceeds by a nucleophilic addition-elimination sequence involving the formation of a thioester enzyme intermediate (IC2 in stage 1) followed by hydrolysis of the thioester bond to form the products (stage 2). Consequently, the formation of IC2 in stage 1 is the rate-limiting step with a barrier of 88.8 kJ/mol relative to the reactant complex, RC. Along with -NH- donor groups of the oxyanion hole (i.e., HN-Thr146, HN-Cys150), the active site beta-hydroxyl of threonine (HO-betaThr146) is concluded to play a role in stabilizing the carbonyl oxygen of maleamate during the mechanism) [Ion 2019]
Substrates and products in Bordetella bronchiseptica RB50: maleamate + H2O -> maleate + NH3 [Kincaid 2012]

Enzyme: EC 3.5.1.107: maleamate amidohydrolase.
Class: Hydrolases > Acting on carbon-nitrogen bonds, other than peptide bonds > In linear amides
Synonyms: Bb1774, NicF
KEGG pathways: Microbial metabolism in diverse environments; Nicotinate and nicotinamide metabolism
MetaCyc pathways: nicotinate degradation I; nicotinate degradation II; nicotine degradation II (pyrrolidine pathway); nicotine degradation III (VPP pathway); picolinate degradation
Protein in Bordetella bronchiseptica: BB0275;BB1782 (A0A0H3LKK8) [Kincaid 2012, Ion 2019]
Names used in Bordetella bronchiseptica: Bb1774 [Kincaid 2012]; NicF [Kincaid 2012, Ion 2019]
Protein in Pseudomonas putida: studied in [Jimenez 2008]
Names used in Pseudomonas putida: NicF [Jimenez 2008]
Protein in Alcaligenes faecalis: studied in [Qiu 2018]
Names used in Alcaligenes faecalis: hpaF [Qiu 2018]
Protein in Bordetella bronchiseptica ATCC BAA-588: BB0275;BB1782 (A0A0H3LKK8) [Ion 2019]
Protein in Bordetella bronchiseptica RB50: BB0275;BB1782 (A0A0H3LKK8) [Kincaid 2012]
Protein in Pseudomonas putida KT 2240: studied in [Jimenez 2008]
Protein in Alcaligenes faecalis JQ135: studied in [Qiu 2018]

References:
[Jimenez 2008] Jimenez, J.; Canales, A.; Jimenez-Barbero, J.; Ginalski, K.; Rychlewski, L.; Garcia, J.; Diaz, E. Deciphering the genetic determinants for aerobic nicotinic acid degradation: The nic cluster from Pseudomonas putida KT2440 (2008), Proc. Natl. Acad. Sci. USA, 105, 11329-11334.
[Kincaid 2012] Kincaid, V.A.; Sullivan, E.D.; Klein, R.D.; Noel, J.W.; Rowlett, R.S.; Snider, M.J. Structure and catalytic mechanism of nicotinate (vitamin B3) degradative enzyme maleamate amidohydrolase from Bordetella bronchiseptica RB50 (2012), Biochemistry, 51, 545-554.
[Qiu 2018] Qiu, J.; Liu, B.; Zhao, L.; Zhang, Y.; Cheng, D.; Yan, X.; Jiang, J.; Hong, Q.; He, J. A novel degradation mechanism for pyridine derivatives in Alcaligenes faecalis JQ135 (2018), Appl. Environ. Microbiol., 84, e00910-18 .
[Ion 2019] Ion, B.F.; Meister, P.J.; Gauld, J.W. Multiscale computational study on the catalytic mechanism of the nonmetallo amidase maleamate amidohydrolase (NicF) (2019), J. Phys. Chem. A, 123, 7710-7719 .